Butylated hydroxyanisole (NF)
KEGG drug D03201

Properties:
* Formula: C11H16O2
* Exact mass: 180.115
* Mol weight: 180.2435

Efficacy:
* Pharmaceutic aid (antioxidant)

Comment:
* Mixture of 2-tert-butyl-4-methoxyphenols and 3-tert-butyl-4-methoxyphenols
* Same as: C15469

Cross-references:
* CAS: 25013-16-5
* PubChem: 17397355
* ChEBI: 76359
* NIKKAJI: J107.851H
* » Japanese version   » Back
